The TORC1–PKA signaling circuit
Integrated TORC1 and PKA signaling control the temporal activation of glucose-induced gene expression in yeast. Joseph Kunkel, et al. Nat Commun. 2019;10:3558. PMC6687784, Fig. 5

Model of the TORC1–PKA signaling circuit. a The TORC1 pathway promotes expression of the protein and ribosome synthesis genes (and thus cell growth) in glycerol medium. b Immediately after cells are exposed to glucose, the PKA kinases act in parallel with the TORC1 pathway to drive a pulse of ribosome and protein synthesis gene expression. c Then, as cells reach steady-state growth in glucose, the gene expression levels are reduced (due to negative feedback in the PKA pathway) so that they are about 2.5-fold higher than in glycerol. d Once glucose is depleted, the repressor proteins Dot6/Tod6 (synthesized due to activation of the PKA pathway, see b) are dephosphorylated due to inactivation of TORC1 and PKA, move to the nucleus, and recruit Rpd3L to the protein and ribosome synthesis genes. This causes dramatic downregulation of the ribosome and protein synthesis genes until Dot6/Tod6 are degraded (30–60 min later), and the circuit returns to its original (glycerol growth) state. See text for further details

Possible Homo sapiens genes, matched automatically to the figure's text: CPA1, RRAGC, PRKACG, PRKAR1A, GPHA2, PRKAR2A, PRKAR2B, PRKACA, NRAS, PRKACB, KRAS, HRAS, NPR3, CRTC1, NPR2, MAN2C1, PRKAR1B
